Organism: Homo sapiens
Source: CollecTRI2
Regulator class: other regulator or complex
Content: signed links from curated resources and from text mining of abstracts (ExTRI2); counts in brackets are statements of an increase or a decrease

Activated targets (4):
- LGALS9 (galectin 9): GOA
- MC1R (melanocortin 1 receptor): SIGNOR (2 up, 0 down); PMID 9767234
- SERPINA3 (serpin family A member 3): SIGNOR (2 up, 0 down); PMID 11027208
- TNF (tumor necrosis factor): SIGNOR (2 up, 0 down); PMID 19005488

Repressed targets (1):
- FBN1 (fibrillin 1): SIGNOR (0 up, 3 down); PMID 9036927

Regulator: IL1A (interleukin 1 alpha)
